MNXR172729: glucose-1,6-bisphosphate synthase

Reaction: 2-deoxy-D-ribose 1,5-bisphosphate (MNXM1107188) + H(+) (MNXM1) + (2R)-3-phosphoglycerate (MNXM727604) = 2-deoxy-alpha-D-ribose 1-phosphate (MNXM1108138) + Glyceric acid 1,3-biphosphate (MNXM1364465)
Mass and charge balanced.
Compounds:
- 2-deoxy-D-ribose 1,5-bisphosphate (MNXM1107188; chebi:28767), C5H12O10P2, charge 0, SMILES O=P(O)(O)OC[C@H]1OC(OP(=O)(O)O)C[C@@H]1O
- H(+) (MNXM1; mnx:PROTON), H, charge 1, SMILES [H+]
- (2R)-3-phosphoglycerate (MNXM727604; chebi:58272), C3H4O7P, charge -3, SMILES O=C([O-])[C@H](O)COP(=O)([O-])[O-]
- 2-deoxy-alpha-D-ribose 1-phosphate (MNXM1108138; chebi:57259), C5H9O7P, charge -2, SMILES O=P([O-])([O-])O[C@@H]1C[C@H](O)[C@@H](CO)O1
- Glyceric acid 1,3-biphosphate (MNXM1364465; chebi:89363), C3H8O10P2, charge 0, SMILES O=C(OP(=O)(O)O)C(O)COP(=O)(O)O
EC numbers: 2.7.1.106 (glucose-1,6-bisphosphate synthase)

The same reaction in each source database:
- SABIO-RK 14923: Glycerate 1,3-bisphosphate + 2-Deoxy-D-ribose 1-phosphate = Glycerate 3-phosphate + 2-Deoxy-D-ribose 1,5-bisphosphate
